EC 2.4.1.298, anthocyanidin 3-O-glucoside 5-O-glucosyltransferase (SABIO-RK enzyme)
Other names: UDP-glucose:anthocyanin 5-O-glucosyltransferase
Class: Transferases > Glycosyltransferases > Hexosyltransferases

Reactions measured:
- UDPglucose + Cyanidin 3-O-glucoside <-> UDP + Cyanin